Candidate Homo sapiens genes, from OCR of the figure and alias matching: IL6, HJV, JAK2, IL6R, STAT3, IFNG, SMAD4, S1PR1, SIRT3, HP, SIRT2

Caption: Altered iron homeostasis in breast Cancer Cells and the contribution of their microenvironment. Breast cancer cells usually have elevated expression of Tfr1, LCN2 and Hp, and low Fpn expression. Taken together, this breast cancer cell can decrease the level of iron efflux and increase the intracellular iron level to keep the highest demand for iron.
Paper: Inflammation Mediated Hepcidin-Ferroportin Pathway and Its Therapeutic Window in Breast Cancer. Tewodros Shibabaw, et al. Breast Cancer (Dove Med Press). 2020;12:165-180. PMC7585830, F4
Pathway figure: Altered iron homeostasis in breast Cancer Cells and the contribution of their microenvironment
